C4B: pathway-derived functional interactions
Reactome functional interaction network. Organism: Homo sapiens.

- C4B acts on [catalysis, same complex, shared input] C3.
- C4B acts on [catalysis] C5.
- C4B is acted on by [catalysis] C1QA, C1QB, C1QC, C1R, C1S, COLEC10, COLEC11, FCN1, FCN2, FCN3, IGHG1, IGHG2, IGHG3, IGHG4, IGHV, IGHV1-2, IGHV1-46, IGHV1-69, IGHV2-5, IGHV2-70, IGHV3-11, IGHV3-13, IGHV3-23, IGHV3-30, IGHV3-33, IGHV3-48, IGHV3-53, IGHV3-7, IGHV3-9, IGHV4-34, IGHV4-39, IGHV4-59, IGHV7-81, IGKC, IGKV1-12, IGKV1-16, IGKV1-17, IGKV1-33, IGKV1-39, IGKV1-5, IGKV1D-12, IGKV1D-16, IGKV2-29, IGKV2-30, IGKV2D-28, IGKV2D-30, IGKV2D-40, IGKV3-11, IGKV3-15, IGKV3-20, IGKV3D-20, IGKV4-1, IGKV5-2, IGLC1, IGLC2, IGLC3, IGLC6, IGLC7, IGLV, IGLV1-40, IGLV1-44, IGLV1-47, IGLV1-51, IGLV2-11, IGLV2-14, IGLV2-23, IGLV2-8, IGLV3-1, IGLV3-19, IGLV3-21, IGLV3-25, IGLV3-27, IGLV6-57, IGLV7-43, MASP1, MASP2, MBL2, V1-11, V1-13, V1-16, V1-20, V1-3, V1-5, V1-7, V1-9, V2-11, V2-15, V2-17, V2-19, V2-8, V3-2, V3-3, V3-4, V4-1, V4-2, V4-6, V5-1, V5-4, V5-6.
- C4B is functionally linked, without direction, to [same complex, shared input] C2, C4BPA, C4BPB, CD46, CD55, CFI, CR1.